Fatty acid biosynthesis: steps and enzymes across species (part 1 of 2)

Class: Lipid metabolism. Curated in 777 organisms.

Members:
- Acyl carrier protein, 516 proteins
- Beta-ketoacyl-[acyl-carrier-protein] synthase III (EC 2.3.1.180), 367 proteins: malonyl-[ACP] + acetyl-CoA + H(+) = 3-oxobutanoyl-[ACP] + CO2 + CoA
- 3-hydroxydecanoyl-[acyl-carrier-protein] dehydratase (EC 4.2.1.59, 5.3.3.14), 191 proteins: a (3R)-hydroxyacyl-[ACP] = a (2E)-enoyl-[ACP] + H2O; (3R)-hydroxydecanoyl-[ACP] = (2E)-decenoyl-[ACP] + H2O; (2E)-decenoyl-[ACP] = (3Z)-decenoyl-[ACP]
- Enoyl-[acyl-carrier-protein] reductase [NADH] (EC 1.3.1.9), 88 proteins: a 2,3-saturated acyl-[ACP] + NAD(+) = a (2E)-enoyl-[ACP] + NADH + H(+)
- Very-long-chain 3-oxoacyl-CoA reductase (EC 1.1.1.330), 38 proteins: a very-long-chain (3R)-3-hydroxyacyl-CoA + NADP(+) = a very-long-chain 3-oxoacyl-CoA + NADPH + H(+)
- 3-oxoacyl-[acyl-carrier-protein] reductase FabG (EC 1.1.1.100), 31 proteins: a (3R)-hydroxyacyl-[ACP] + NADP(+) = a 3-oxoacyl-[ACP] + NADPH + H(+)
- Enoyl-[acyl-carrier-protein] reductase [NADH] FabI (EC 1.3.1.9), 24 proteins: a 2,3-saturated acyl-[ACP] + NAD(+) = a (2E)-enoyl-[ACP] + NADH + H(+)
- Malonyl CoA-acyl carrier protein transacylase (EC 2.3.1.39), 20 proteins: holo-[ACP] + malonyl-CoA = malonyl-[ACP] + CoA
- 3-oxoacyl-[acyl-carrier-protein] synthase 2 (EC 2.3.1.179), 17 proteins: a fatty acyl-[ACP] + malonyl-[ACP] + H(+) = a 3-oxoacyl-[ACP] + holo-[ACP] + CO2; (9Z)-hexadecenoyl-[ACP] + malonyl-[ACP] + H(+) = 3-oxo-(11Z)-octadecenoyl-[ACP] + holo-[ACP] + CO2
- Biotin carboxyl carrier protein of acetyl-CoA carboxylase, 16 proteins
- Beta-ketoacyl-[acyl-carrier-protein] synthase III 1 (EC 2.3.1.180), 12 proteins: malonyl-[ACP] + acetyl-CoA + H(+) = 3-oxobutanoyl-[ACP] + CO2 + CoA
- Beta-ketoacyl-[acyl-carrier-protein] synthase III 2 (EC 2.3.1.180), 12 proteins: malonyl-[ACP] + acetyl-CoA + H(+) = 3-oxobutanoyl-[ACP] + CO2 + CoA
- Mycobacterial beta-ketoacyl-[acyl-carrier-protein] synthase III (EC 2.3.1.301), 10 proteins: dodecanoyl-CoA + malonyl-[ACP] + H(+) = 3-oxotetradecanoyl-[ACP] + CO2 + CoA
- Trans-2-enoyl-CoA reductase [NADH] (EC 1.3.1.44), 8 proteins: a 2,3-saturated acyl-CoA + NAD(+) = a (2E)-enoyl-CoA + NADH + H(+)
- Very-long-chain 3-oxoacyl-CoA reductase (EC 1.1.1.330, 1.1.1.62), 7 proteins: a very-long-chain (3R)-3-hydroxyacyl-CoA + NADP(+) = a very-long-chain 3-oxoacyl-CoA + NADPH + H(+); 17beta-estradiol + NAD(+) = estrone + NADH + H(+); 17beta-estradiol + NADP(+) = estrone + NADPH + H(+); 3-oxooctadecanoyl-CoA + NADPH + H(+) = (3R)-hydroxyoctadecanoyl-CoA + NADP(+); (7Z,10Z,13Z,16Z)-3-oxodocosatetraenoyl-CoA + NADPH + H(+) = (3R)-hydroxy-(7Z,10Z,13Z,16Z)-docosatetraenoyl-CoA + NADP(+); 3-oxo-(7Z,10Z,13Z,16Z,19Z)-docosapentaenoyl-CoA + NADPH + H(+) = (3R)-hydroxy-(7Z,10Z,13Z,16Z,19Z)-docosapentaenoyl-CoA + NADP(+); 3-oxo-(8Z,11Z,14Z)-eicosatrienoyl-CoA + NADPH + H(+) = (3R)-hydroxy-(8Z,11Z,14Z)-eicosatrienoyl-CoA + NADP(+)
- 3-oxoacyl-[acyl-carrier-protein] synthase 1 (EC 2.3.1.41), 7 proteins: a fatty acyl-[ACP] + malonyl-[ACP] + H(+) = a 3-oxoacyl-[ACP] + holo-[ACP] + CO2; (3Z)-decenoyl-[ACP] + malonyl-[ACP] + H(+) = 3-oxo-(5Z)-dodecenoyl-[ACP] + holo-[ACP] + CO2
- Very-long-chain enoyl-CoA reductase (EC 1.3.1.93), 7 proteins: a very-long-chain 2,3-saturated fatty acyl-CoA + NADP(+) = a very-long-chain (2E)-enoyl-CoA + NADPH + H(+); octadecanoyl-CoA + NADP(+) = (2E)-octadecenoyl-CoA + NADPH + H(+); (2E,7Z,10Z,13Z,16Z)-docosapentaenoyl-CoA + NADPH + H(+) = (7Z,10Z,13Z,16Z)-docosatetraenoyl-CoA + NADP(+); (2E,7Z,10Z,13Z,16Z,19Z)-docosahexaenoyl-CoA + NADPH + H(+) = (7Z,10Z,13Z,16Z,19Z)-docosapentaenoyl-CoA + NADP(+); (2E,8Z,11Z,14Z)-eicosatetraenoyl-CoA + NADPH + H(+) = (8Z,11Z,14Z)-eicosatrienoyl-CoA + NADP(+); (2E)-hexadecenoyl-CoA + NADPH + H(+) = hexadecanoyl-CoA + NADP(+)
- Acyl carrier protein AcpP, 6 proteins
- Enoyl-[acyl-carrier-protein] reductase [NADH] 2 (EC 1.3.1.9), 6 proteins: a 2,3-saturated acyl-[ACP] + NAD(+) = a (2E)-enoyl-[ACP] + NADH + H(+)
- Very long chain fatty acid elongase 6 (EC 2.3.1.199), 6 proteins: a very-long-chain acyl-CoA + malonyl-CoA + H(+) = a very-long-chain 3-oxoacyl-CoA + CO2 + CoA; hexadecanoyl-CoA + malonyl-CoA + H(+) = 3-oxooctadecanoyl-CoA + CO2 + CoA; (9Z)-hexadecenoyl-CoA + malonyl-CoA + H(+) = 3-oxo-(11Z)-octadecenoyl-CoA + CO2 + CoA; dodecanoyl-CoA + malonyl-CoA + H(+) = 3-oxotetradecanoyl-CoA + CO2 + CoA; tetradecanoyl-CoA + malonyl-CoA + H(+) = 3-oxohexadecanoyl-CoA + CO2 + CoA; (9Z)-octadecenoyl-CoA + malonyl-CoA + H(+) = 3-oxo-(11Z)-eicosenoyl-CoA + CO2 + CoA; (9Z,12Z)-octadecadienoyl-CoA + malonyl-CoA + H(+) = (11Z,14Z)-3-oxoicosa-11,14-dienoyl-CoA + CO2 + CoA; (9Z,12Z,15Z)-octadecatrienoyl-CoA + malonyl-CoA + H(+) = (11Z,14Z,17Z)-3-oxoeicosatrienoyl-CoA + CO2 + CoA
- Beta-ketoacyl-[acyl-carrier-protein] synthase III (EC 2.3.1.180, 2.3.1.300), 6 proteins: malonyl-[ACP] + acetyl-CoA + H(+) = 3-oxobutanoyl-[ACP] + CO2 + CoA; butanoyl-CoA + malonyl-[ACP] + H(+) = 3-oxohexanoyl-[ACP] + CO2 + CoA; 2-methylpropanoyl-CoA + malonyl-[ACP] + H(+) = 4-methyl-3-oxopentanoyl-[ACP] + CO2 + CoA; 3-methylbutanoyl-CoA + malonyl-[ACP] + H(+) = 5-methyl-3-oxohexanoyl-[ACP] + CO2 + CoA
- (3R)-3-hydroxyacyl-CoA dehydrogenase (EC 1.1.1.n12, 1.1.1.62, 1.1.1.239), 5 proteins: a (3R)-3-hydroxyacyl-CoA + NAD(+) = a 3-oxoacyl-CoA + NADH + H(+); 17beta-estradiol + NAD(+) = estrone + NADH + H(+); testosterone + NAD(+) = androst-4-ene-3,17-dione + NADH + H(+); 17beta-hydroxy-5alpha-androstan-3-one + NAD(+) = 5alpha-androstan-3,17-dione + NADH + H(+)
- 3-oxoacyl-[acyl-carrier-protein] reductase (EC 1.1.1.100), 5 proteins: a (3R)-hydroxyacyl-[ACP] + NADP(+) = a 3-oxoacyl-[ACP] + NADPH + H(+)
- Enoyl-[acyl-carrier-protein] reductase [NADH] 1 (EC 1.3.1.9), 5 proteins: a 2,3-saturated acyl-[ACP] + NAD(+) = a (2E)-enoyl-[ACP] + NADH + H(+)
- Medium/long-chain-fatty-acid--CoA/3-oxocholest-4-en-26-oate--CoA ligase (EC 6.2.1.2, 6.2.1.3, 6.2.1.42), 5 proteins: a medium-chain fatty acid + ATP + CoA = a medium-chain fatty acyl-CoA + AMP + diphosphate; a long-chain fatty acid + ATP + CoA = a long-chain fatty acyl-CoA + AMP + diphosphate; (25S)-3-oxocholest-4-en-26-oate + ATP + CoA = (25S)-3-oxocholest-4-en-26-oyl-CoA + AMP + diphosphate
- Fatty acid synthase (EC 2.3.1.85, 2.3.1.38, 2.3.1.39, 2.3.1.41, 1.1.1.100, 4.2.1.59, 1.3.1.39, 3.1.2.14), 5 proteins: acetyl-CoA + n malonyl-CoA + 2n NADPH + 2n H(+) = a long-chain fatty acid + (n+1) CoA + n CO2 + 2n NADP(+).; holo-[ACP] + acetyl-CoA = acetyl-[ACP] + CoA; holo-[ACP] + malonyl-CoA = malonyl-[ACP] + CoA; a fatty acyl-[ACP] + malonyl-[ACP] + H(+) = a 3-oxoacyl-[ACP] + holo-[ACP] + CO2; a (3R)-hydroxyacyl-[ACP] + NADP(+) = a 3-oxoacyl-[ACP] + NADPH + H(+); a (3R)-hydroxyacyl-[ACP] = a (2E)-enoyl-[ACP] + H2O; a 2,3-saturated acyl-[ACP] + NADP(+) = a (2E)-enoyl-[ACP] + NADPH + H(+); hexadecanoyl-[ACP] + H2O = hexadecanoate + holo-[ACP] + H(+); acetyl-[ACP] + malonyl-[ACP] + H(+) = 3-oxobutanoyl-[ACP] + holo-[ACP] + CO2; 3-oxobutanoyl-[ACP] + NADPH + H(+) = (3R)-hydroxybutanoyl-[ACP] + NADP(+); (3R)-hydroxybutanoyl-[ACP] = (2E)-butenoyl-[ACP] + H2O; (2E)-butenoyl-[ACP] + NADPH + H(+) = butanoyl-[ACP] + NADP(+); butanoyl-[ACP] + malonyl-[ACP] + H(+) = 3-oxohexanoyl-[ACP] + holo-[ACP] + CO2; 3-oxohexanoyl-[ACP] + NADPH + H(+) = (3R)-hydroxyhexanoyl-[ACP] + NADP(+); (3R)-hydroxyhexanoyl-[ACP] = (2E)-hexenoyl-[ACP] + H2O; (2E)-hexenoyl-[ACP] + NADPH + H(+) = hexanoyl-[ACP] + NADP(+); hexanoyl-[ACP] + malonyl-[ACP] + H(+) = 3-oxooctanoyl-[ACP] + holo-[ACP] + CO2; 3-oxooctanoyl-[ACP] + NADPH + H(+) = (3R)-hydroxyoctanoyl-[ACP] + NADP(+); (3R)-hydroxyoctanoyl-[ACP] = (2E)-octenoyl-[ACP] + H2O; (2E)-octenoyl-[ACP] + NADPH + H(+) = octanoyl-[ACP] + NADP(+); octanoyl-[ACP] + malonyl-[ACP] + H(+) = 3-oxodecanoyl-[ACP] + holo-[ACP] + CO2; 3-oxodecanoyl-[ACP] + NADPH + H(+) = (3R)-hydroxydecanoyl-[ACP] + NADP(+); (3R)-hydroxydecanoyl-[ACP] = (2E)-decenoyl-[ACP] + H2O; (2E)-decenoyl-[ACP] + NADPH + H(+) = decanoyl-[ACP] + NADP(+); decanoyl-[ACP] + malonyl-[ACP] + H(+) = 3-oxododecanoyl-[ACP] + holo-[ACP] + CO2; 3-oxododecanoyl-[ACP] + NADPH + H(+) = (3R)-hydroxydodecanoyl-[ACP] + NADP(+); (3R)-hydroxydodecanoyl-[ACP] = (2E)-dodecenoyl-[ACP] + H2O; (2E)-dodecenoyl-[ACP] + NADPH + H(+) = dodecanoyl-[ACP] + NADP(+); dodecanoyl-[ACP] + malonyl-[ACP] + H(+) = 3-oxotetradecanoyl-[ACP] + holo-[ACP] + CO2; 3-oxotetradecanoyl-[ACP] + NADPH + H(+) = (3R)-hydroxytetradecanoyl-[ACP] + NADP(+); (3R)-hydroxytetradecanoyl-[ACP] = (2E)-tetradecenoyl-[ACP] + H2O; (2E)-tetradecenoyl-[ACP] + NADPH + H(+) = tetradecanoyl-[ACP] + NADP(+); tetradecanoyl-[ACP] + malonyl-[ACP] + H(+) = 3-oxohexadecanoyl-[ACP] + holo-[ACP] + CO2; 3-oxohexadecanoyl-[ACP] + NADPH + H(+) = (3R)-hydroxyhexadecanoyl-[ACP] + NADP(+); (3R)-hydroxyhexadecanoyl-[ACP] = (2E)-hexadecenoyl-[ACP] + H2O; (2E)-hexadecenoyl-[ACP] + NADPH + H(+) = hexadecanoyl-[ACP] + NADP(+); hexadecanoyl-[ACP] + malonyl-[ACP] + H(+) = 3-oxooctadecanoyl-[ACP] + holo-[ACP] + CO2; 3-oxooctadecanoyl-[ACP] + NADPH + H(+) = (3R)-hydroxyoctadecanoyl-[ACP] + NADP(+); (3R)-hydroxyoctadecanoyl-[ACP] = (2E)-octadecenoyl-[ACP] + H2O; (2E)-octadecenoyl-[ACP] + NADPH + H(+) = octadecanoyl-[ACP] + NADP(+); tetradecanoyl-[ACP] + H2O = tetradecanoate + holo-[ACP] + H(+); octadecanoyl-[ACP] + H2O = octadecanoate + holo-[ACP] + H(+)
- Peroxisomal trans-2-enoyl-CoA reductase (EC 1.3.1.38), 5 proteins: a (2E)-enoyl-CoA + NADPH + H(+) = a 2,3-saturated acyl-CoA + NADP(+); (2E)-hexenoyl-CoA + NADPH + H(+) = hexanoyl-CoA + NADP(+); (2E)-octenoyl-CoA + NADPH + H(+) = octanoyl-CoA + NADP(+); (2E)-decenoyl-CoA + NADPH + H(+) = decanoyl-CoA + NADP(+); (2E)-dodecenoyl-CoA + NADPH + H(+) = dodecanoyl-CoA + NADP(+); (2E)-tetradecenoyl-CoA + NADPH + H(+) = tetradecanoyl-CoA + NADP(+)
- Phenolphthiocerol/phthiocerol polyketide synthase subunit C (EC 2.3.1.292), 4 proteins: icosanoyl-[(phenol)carboxyphthiodiolenone synthase] + 2 (S)-methylmalonyl-CoA + 3 malonyl-CoA + 5 NADPH + 10 H(+) = C32-carboxyphthiodiolenone-[(phenol)carboxyphthiodiolenone synthase] + 5 CO2 + 5 NADP(+) + 5 CoA + 2 H2O; docosanoyl-[(phenol)carboxyphthiodiolenone synthase] + 2 (S)-methylmalonyl-CoA + 3 malonyl-CoA + 5 NADPH + 10 H(+) = C34-carboxyphthiodiolenone-[(phenol)carboxyphthiodiolenone synthase] + 5 CO2 + 5 NADP(+) + 5 CoA + 2 H2O; 17-(4-hydroxyphenyl)heptadecanoyl-[(phenol)carboxyphthiodiolenone synthase] + 2 (S)-methylmalonyl-CoA + 3 malonyl-CoA + 5 NADPH + 10 H(+) = C35-(phenol)carboxyphthiodiolenone-[(phenol)carboxyphthiodiolenone synthase] + 5 CO2 + 5 NADP(+) + 5 CoA + 2 H2O; 19-(4-hydroxyphenyl)nonadecanoyl-[(phenol)carboxyphthiodiolenone synthase] + 2 (S)-methylmalonyl-CoA + 3 malonyl-CoA + 5 NADPH + 10 H(+) = C37-(phenol)carboxyphthiodiolenone-[(phenol)carboxyphthiodiolenone synthase] + 5 CO2 + 5 NADP(+) + 5 CoA + 2 H2O
- 3-oxoacyl-[acyl-carrier-protein] reductase (EC 1.1.1.100, 1.6.5.10), 4 proteins: a (3R)-hydroxyacyl-[ACP] + NADP(+) = a 3-oxoacyl-[ACP] + NADPH + H(+); a quinone + NADPH + H(+) = a quinol + NADP(+)
- Very long chain fatty acid elongase 7 (EC 2.3.1.199), 4 proteins: a very-long-chain acyl-CoA + malonyl-CoA + H(+) = a very-long-chain 3-oxoacyl-CoA + CO2 + CoA; eicosanoyl-CoA + malonyl-CoA + H(+) = 3-oxodocosanoyl-CoA + CO2 + CoA; (5Z,8Z,11Z,14Z)-eicosatetraenoyl-CoA + malonyl-CoA + H(+) = (7Z,10Z,13Z,16Z)-3-oxodocosatetraenoyl-CoA + CO2 + CoA; (6Z,9Z,12Z)-octadecatrienoyl-CoA + malonyl-CoA + H(+) = 3-oxo-(8Z,11Z,14Z)-eicosatrienoyl-CoA + CO2 + CoA; (9Z,12Z)-octadecadienoyl-CoA + malonyl-CoA + H(+) = (11Z,14Z)-3-oxoicosa-11,14-dienoyl-CoA + CO2 + CoA; (9Z)-octadecenoyl-CoA + malonyl-CoA + H(+) = 3-oxo-(11Z)-eicosenoyl-CoA + CO2 + CoA; octadecanoyl-CoA + malonyl-CoA + H(+) = 3-oxoeicosanoyl-CoA + CO2 + CoA; hexadecanoyl-CoA + malonyl-CoA + H(+) = 3-oxooctadecanoyl-CoA + CO2 + CoA; (9Z,12Z,15Z)-octadecatrienoyl-CoA + malonyl-CoA + H(+) = (11Z,14Z,17Z)-3-oxoeicosatrienoyl-CoA + CO2 + CoA
- Very-long-chain (3R)-3-hydroxyacyl-CoA dehydratase 1 (EC 4.2.1.134), 4 proteins: a very-long-chain (3R)-3-hydroxyacyl-CoA = a very-long-chain (2E)-enoyl-CoA + H2O; (3R)-hydroxyhexadecanoyl-CoA = (2E)-hexadecenoyl-CoA + H2O; (3R)-hydroxyoctadecanoyl-CoA = (2E)-octadecenoyl-CoA + H2O; (3R)-hydroxyeicosanoyl-CoA = (2E)-eicosenoyl-CoA + H2O; (3R)-hydroxydocosanoyl-CoA = (2E)-docosenoyl-CoA + H2O; (3R)-hydroxytetracosanoyl-CoA = (2E)-tetracosenoyl-CoA + H2O; (3R)-hydroxyhexacosanoyl-CoA = (2E)-hexacosenoyl-CoA + H2O
- Very-long-chain (3R)-3-hydroxyacyl-CoA dehydratase 2 (EC 4.2.1.134), 4 proteins: a very-long-chain (3R)-3-hydroxyacyl-CoA = a very-long-chain (2E)-enoyl-CoA + H2O; (3R)-hydroxyhexadecanoyl-CoA = (2E)-hexadecenoyl-CoA + H2O; (3R)-hydroxyoctadecanoyl-CoA = (2E)-octadecenoyl-CoA + H2O; (3R)-hydroxyeicosanoyl-CoA = (2E)-eicosenoyl-CoA + H2O; (3R)-hydroxydocosanoyl-CoA = (2E)-docosenoyl-CoA + H2O; (3R)-hydroxytetracosanoyl-CoA = (2E)-tetracosenoyl-CoA + H2O; (3R)-hydroxyhexacosanoyl-CoA = (2E)-hexacosenoyl-CoA + H2O
- Very-long-chain (3R)-3-hydroxyacyl-CoA dehydratase 3 (EC 4.2.1.134), 4 proteins: a very-long-chain (3R)-3-hydroxyacyl-CoA = a very-long-chain (2E)-enoyl-CoA + H2O; (3R)-hydroxyhexadecanoyl-CoA = (2E)-hexadecenoyl-CoA + H2O
- Acyl carrier protein, chloroplastic, 4 proteins
- Acyl carrier protein 1, chloroplastic, 4 proteins
- Acyl carrier protein homolog, 4 proteins
- p-hydroxybenzoic acid--AMP ligase FadD22 (EC 6.2.1.50), 4 proteins: holo-[4-hydroxyphenylalkanoate synthase] + 4-hydroxybenzoate + ATP = 4-hydroxyphenyl-[4-hydroxyphenylalkanoate synthase] + AMP + diphosphate
- Long-chain-fatty-acid--AMP ligase FadD26 (EC 6.2.1.59), 4 proteins: holo-[(phenol)carboxyphthiodiolenone synthase] + a long-chain fatty acid + ATP = a long-chain fatty acyl-[(phenol)carboxyphthiodiolenone synthase] + AMP + diphosphate; eicosanoate + holo-[(phenol)carboxyphthiodiolenone synthase] + ATP = icosanoyl-[(phenol)carboxyphthiodiolenone synthase] + AMP + diphosphate; holo-[(phenol)carboxyphthiodiolenone synthase] + docosanoate + ATP = docosanoyl-[(phenol)carboxyphthiodiolenone synthase] + AMP + diphosphate
- Long-chain-fatty-acid--AMP ligase FadD28 (EC 6.2.1.49), 4 proteins: holo-[mycocerosate synthase] + a long-chain fatty acid + ATP = a long-chain fatty acyl-[mycocerosate synthase] + AMP + diphosphate; a long-chain fatty acid + ATP + H(+) = a long-chain fatty acyl-AMP + diphosphate; holo-[mycocerosate synthase] + a long-chain fatty acyl-AMP = a long-chain fatty acyl-[mycocerosate synthase] + AMP + H(+)
- Probable long-chain-fatty-acid--AMP ligase FadD30 (EC 6.2.1.-), 4 proteins
- 3-oxoacyl-[acyl-carrier-protein] synthase, mitochondrial (EC 2.3.1.41), 4 proteins: a fatty acyl-[ACP] + malonyl-[ACP] + H(+) = a 3-oxoacyl-[ACP] + holo-[ACP] + CO2; butanoyl-[ACP] + malonyl-[ACP] + H(+) = 3-oxohexanoyl-[ACP] + holo-[ACP] + CO2; hexanoyl-[ACP] + malonyl-[ACP] + H(+) = 3-oxooctanoyl-[ACP] + holo-[ACP] + CO2; octanoyl-[ACP] + malonyl-[ACP] + H(+) = 3-oxodecanoyl-[ACP] + holo-[ACP] + CO2; decanoyl-[ACP] + malonyl-[ACP] + H(+) = 3-oxododecanoyl-[ACP] + holo-[ACP] + CO2; dodecanoyl-[ACP] + malonyl-[ACP] + H(+) = 3-oxotetradecanoyl-[ACP] + holo-[ACP] + CO2; tetradecanoyl-[ACP] + malonyl-[ACP] + H(+) = 3-oxohexadecanoyl-[ACP] + holo-[ACP] + CO2
- Very long chain fatty acid elongase 4 (EC 2.3.1.199), 4 proteins: a very-long-chain acyl-CoA + malonyl-CoA + H(+) = a very-long-chain 3-oxoacyl-CoA + CO2 + CoA; hexacosanoyl-CoA + malonyl-CoA + H(+) = 3-oxooctacosanyol-CoA + CO2 + CoA; octacosanoyl-CoA + malonyl-CoA + H(+) = 3-oxo-triacontanoyl-CoA + CO2 + CoA; triacontanoyl-CoA + malonyl-CoA + H(+) = 3-oxo-dotriacontanoyl-CoA + CO2 + CoA; (19Z,22Z,25Z,28Z,31Z)-tetratriacontapentaenoyl-CoA + malonyl-CoA + H(+) = 3-oxo-(21Z,24Z,27Z,30Z,33Z)-hexatriacontapentaenoyl-CoA + CO2 + CoA; (4Z,7Z,10Z,13Z,16Z,19Z)-docosahexaenoyl-CoA + malonyl-CoA + H(+) = 3-oxo-(6Z,9Z,12Z,15Z,18Z,21Z)-tetracosahexaenoyl-CoA + CO2 + CoA; (7Z,10Z,13Z,16Z)-docosatetraenoyl-CoA + malonyl-CoA + H(+) = (9Z,12Z,15Z,18Z)-3-oxotetracosatetraenoyl-CoA + CO2 + CoA; (11Z,14Z,17Z,20Z,23Z)-hexacosapentaenoyl-CoA + malonyl-CoA + H(+) = 3-oxo-(13Z,16Z,19Z,22Z,25Z)-octacosapentaenoyl-CoA + CO2 + CoA; (13Z,16Z,19Z,22Z,25Z)-octacosapentaenoyl-CoA + malonyl-CoA + H(+) = 3-oxo-(15Z,18Z,21Z,24Z,27Z)-triacontapentaenoyl-CoA + CO2 + CoA; (15Z,18Z,21Z,24Z,27Z)-triacontapentaenoyl-CoA + malonyl-CoA + H(+) = 3-oxo-(17Z,20Z,23Z,26Z,29Z)-dotriacontapentaenoyl-CoA + CO2 + CoA; (17Z,20Z,23Z,26Z,29Z)-dotriacontapentaenoyl-CoA + malonyl-CoA + H(+) = 3-oxo-(19Z,22Z,25Z,28Z,31Z)-tetratriacontapentaenoyl-CoA + CO2 + CoA; (21Z,24Z,27Z,30Z,33Z)-hexatriacontapentaenoyl-CoA + malonyl-CoA + H(+) = 3-oxo-(23Z,26Z,29Z,32Z,35Z)-octatriacontapentaenoyl-CoA + CO2 + CoA; (11Z,14Z,17Z,20Z)-hexacosatetraenoyl-CoA + malonyl-CoA + H(+) = (13Z,16Z,19Z,22Z)-3-oxooctacosatetraenoyl-CoA + CO2 + CoA; (13Z,16Z,19Z,22Z)-octacosatetraenoyl-CoA + malonyl-CoA + H(+) = 3-oxo-(15Z,18Z,21Z,24Z)-triacontatetraenoyl-CoA + CO2 + CoA; (15Z,18Z,21Z,24Z)-triacontatetraenoyl-CoA + malonyl-CoA + H(+) = 3-oxo-(17Z,20Z,23Z,26Z)-dotriacontatetraenoyl-CoA + CO2 + CoA; (17Z,20Z,23Z,26Z)-dotriacontatetraenoyl-CoA + malonyl-CoA + H(+) = 3-oxo-(19Z,22Z,25Z,28Z)-tetratriacontatetraenoyl-CoA + CO2 + CoA; (19Z,22Z,25Z,28Z)-tetratriacontatetraenoyl-CoA + malonyl-CoA + H(+) = 3-oxo-(21Z,24Z,27Z,30Z)-hexatriacontatetraenoyl-CoA + CO2 + CoA; (21Z,24Z,27Z,30Z)-hexatriacontatetraenoyl-CoA + malonyl-CoA + H(+) = 3-oxo-(23Z,26Z,29Z,32Z)-octatriacontatetraenoyl-CoA + CO2 + CoA; (6Z,9Z,12Z,15Z,18Z,21Z)-tetracosahexaenoyl-CoA + malonyl-CoA + H(+) = 3-oxo-(8Z,11Z,14Z,17Z,20Z,23Z)-hexacosahexaenoyl-CoA + CO2 + CoA; (8Z,11Z,14Z,17Z,20Z,23Z)-hexacosahexaenoyl-CoA + malonyl-CoA + H(+) = 3-oxo-(10Z,13Z,16Z,19Z,22Z,25Z)-octacosahexaenoyl-CoA + CO2 + CoA; (10Z,13Z,16Z,19Z,22Z,25Z)-octacosahexaenoyl-CoA + malonyl-CoA + H(+) = 3-oxo-(12Z,15Z,18Z,21Z,24Z,27Z)-triacontahexaenoyl-CoA + CO2 + CoA; (12Z,15Z,18Z,21Z,24Z,27Z)-triacontahexaenoyl-CoA + malonyl-CoA + H(+) = 3-oxo-(14Z,17Z,20Z,23Z,26Z,29Z)-dotriacontahexaenoyl-CoA + CO2 + CoA; (14Z,17Z,20Z,23Z,26Z,29Z)-dotriacontahexaenoyl-CoA + malonyl-CoA + H(+) = 3-oxo-(16Z,19Z,22Z,25Z,28Z,31Z)-tetratriacontahexaenoyl-CoA + CO2 + CoA; (16Z,19Z,22Z,25Z,28Z,31Z)-tetratriacontahexaenoyl-CoA + malonyl-CoA + H(+) = 3-oxo-(18Z,21Z,24Z,27Z,30Z,33Z)-hexatriacontahexaenoyl-CoA + CO2 + CoA; (9Z,12Z,15Z,18Z,21Z)-tetracosapentaenoyl-CoA + malonyl-CoA + H(+) = 3-oxo-(11Z,14Z,17Z,20Z,23Z)-hexacosapentaenoyl-CoA + CO2 + CoA
- Biotin-dependent acetyl-/propionyl-coenzyme A carboxylase beta6 subunit (EC 2.1.3.15, 2.1.3.-), 3 proteins: N(6)-carboxybiotinyl-L-lysyl-[protein] + acetyl-CoA = N(6)-biotinyl-L-lysyl-[protein] + malonyl-CoA; N(6)-carboxybiotinyl-L-lysyl-[protein] + propanoyl-CoA = methylmalonyl-CoA + N(6)-biotinyl-L-lysyl-[protein]
- Polyketide synthase-like Pks10 (EC 2.3.1.-), 3 proteins
- Phthioceranic/hydroxyphthioceranic acid synthase (EC 2.3.1.287), 3 proteins: hexadecanoyl-[(hydroxy)phthioceranic acid synthase] + 7 (S)-methylmalonyl-CoA + 14 NADPH + 21 H(+) = C37-phthioceranyl-[(hydroxy)phthioceranic acid synthase] + 7 CO2 + 14 NADP(+) + 7 CoA + 7 H2O; hexadecanoyl-[(hydroxy)phthioceranic acid synthase] + 8 (S)-methylmalonyl-CoA + 16 NADPH + 24 H(+) = C40-phthioceranyl-[(hydroxy)phthioceranic acid synthase] + 8 CO2 + 16 NADP(+) + 8 CoA + 8 H2O
- Phenolphthiocerol/phthiocerol polyketide synthase subunit A (EC 2.3.1.292), 3 proteins: icosanoyl-[(phenol)carboxyphthiodiolenone synthase] + 2 (S)-methylmalonyl-CoA + 3 malonyl-CoA + 5 NADPH + 10 H(+) = C32-carboxyphthiodiolenone-[(phenol)carboxyphthiodiolenone synthase] + 5 CO2 + 5 NADP(+) + 5 CoA + 2 H2O; docosanoyl-[(phenol)carboxyphthiodiolenone synthase] + 2 (S)-methylmalonyl-CoA + 3 malonyl-CoA + 5 NADPH + 10 H(+) = C34-carboxyphthiodiolenone-[(phenol)carboxyphthiodiolenone synthase] + 5 CO2 + 5 NADP(+) + 5 CoA + 2 H2O; 17-(4-hydroxyphenyl)heptadecanoyl-[(phenol)carboxyphthiodiolenone synthase] + 2 (S)-methylmalonyl-CoA + 3 malonyl-CoA + 5 NADPH + 10 H(+) = C35-(phenol)carboxyphthiodiolenone-[(phenol)carboxyphthiodiolenone synthase] + 5 CO2 + 5 NADP(+) + 5 CoA + 2 H2O; 19-(4-hydroxyphenyl)nonadecanoyl-[(phenol)carboxyphthiodiolenone synthase] + 2 (S)-methylmalonyl-CoA + 3 malonyl-CoA + 5 NADPH + 10 H(+) = C37-(phenol)carboxyphthiodiolenone-[(phenol)carboxyphthiodiolenone synthase] + 5 CO2 + 5 NADP(+) + 5 CoA + 2 H2O
- Phenolphthiocerol/phthiocerol polyketide synthase subunit B (EC 2.3.1.292), 3 proteins: icosanoyl-[(phenol)carboxyphthiodiolenone synthase] + 2 (S)-methylmalonyl-CoA + 3 malonyl-CoA + 5 NADPH + 10 H(+) = C32-carboxyphthiodiolenone-[(phenol)carboxyphthiodiolenone synthase] + 5 CO2 + 5 NADP(+) + 5 CoA + 2 H2O; docosanoyl-[(phenol)carboxyphthiodiolenone synthase] + 2 (S)-methylmalonyl-CoA + 3 malonyl-CoA + 5 NADPH + 10 H(+) = C34-carboxyphthiodiolenone-[(phenol)carboxyphthiodiolenone synthase] + 5 CO2 + 5 NADP(+) + 5 CoA + 2 H2O; 17-(4-hydroxyphenyl)heptadecanoyl-[(phenol)carboxyphthiodiolenone synthase] + 2 (S)-methylmalonyl-CoA + 3 malonyl-CoA + 5 NADPH + 10 H(+) = C35-(phenol)carboxyphthiodiolenone-[(phenol)carboxyphthiodiolenone synthase] + 5 CO2 + 5 NADP(+) + 5 CoA + 2 H2O; 19-(4-hydroxyphenyl)nonadecanoyl-[(phenol)carboxyphthiodiolenone synthase] + 2 (S)-methylmalonyl-CoA + 3 malonyl-CoA + 5 NADPH + 10 H(+) = C37-(phenol)carboxyphthiodiolenone-[(phenol)carboxyphthiodiolenone synthase] + 5 CO2 + 5 NADP(+) + 5 CoA + 2 H2O
- Phenolphthiocerol/phthiocerol polyketide synthase subunit E (EC 2.3.1.292), 3 proteins: icosanoyl-[(phenol)carboxyphthiodiolenone synthase] + 2 (S)-methylmalonyl-CoA + 3 malonyl-CoA + 5 NADPH + 10 H(+) = C32-carboxyphthiodiolenone-[(phenol)carboxyphthiodiolenone synthase] + 5 CO2 + 5 NADP(+) + 5 CoA + 2 H2O; docosanoyl-[(phenol)carboxyphthiodiolenone synthase] + 2 (S)-methylmalonyl-CoA + 3 malonyl-CoA + 5 NADPH + 10 H(+) = C34-carboxyphthiodiolenone-[(phenol)carboxyphthiodiolenone synthase] + 5 CO2 + 5 NADP(+) + 5 CoA + 2 H2O; 17-(4-hydroxyphenyl)heptadecanoyl-[(phenol)carboxyphthiodiolenone synthase] + 2 (S)-methylmalonyl-CoA + 3 malonyl-CoA + 5 NADPH + 10 H(+) = C35-(phenol)carboxyphthiodiolenone-[(phenol)carboxyphthiodiolenone synthase] + 5 CO2 + 5 NADP(+) + 5 CoA + 2 H2O; 19-(4-hydroxyphenyl)nonadecanoyl-[(phenol)carboxyphthiodiolenone synthase] + 2 (S)-methylmalonyl-CoA + 3 malonyl-CoA + 5 NADPH + 10 H(+) = C37-(phenol)carboxyphthiodiolenone-[(phenol)carboxyphthiodiolenone synthase] + 5 CO2 + 5 NADP(+) + 5 CoA + 2 H2O
- Very-long-chain (3R)-3-hydroxyacyl-CoA dehydratase 4 (EC 4.2.1.134), 3 proteins: a very-long-chain (3R)-3-hydroxyacyl-CoA = a very-long-chain (2E)-enoyl-CoA + H2O; (3R)-hydroxyhexadecanoyl-CoA = (2E)-hexadecenoyl-CoA + H2O
